Organism: Salmonella agona (strain SL483)

Regulator: Arginine repressor, gene argR (SeAg_B3551), UniProt B5F7M0
  Location: Cytoplasm
  Function: Regulates arginine biosynthesis genes.

Sub-pathway: L-ornithine from N(2)-acetyl-L-ornithine (linear)
Step 1 of 1: Acetylornithine deacetylase, gene argE (SeAg_B4361), UniProt B5F0U6, EC 3.5.1.16
  N(2)-acetyl-L-ornithine + H2O = L-ornithine + acetate [RHEA:15941]
  Cofactors: Zn(2+), Co(2+), glutathione
  Location: Cytoplasm
  Function: Catalyzes the hydrolysis of the amide bond of N(2)-acetylated L-amino acids. Cleaves the acetyl group from N-acetyl-L-ornithine to form L-ornithine, an intermediate in L-arginine biosynthesis pathway, and a branchpoint in the synthesis of polyamines.
  Evidence for the pathway: by sequence model

Sub-pathway: L-arginine from L-ornithine and carbamoyl phosphate
Step 2 of 3: Argininosuccinate synthase, gene argG (SeAg_B3479), UniProt B5F6U1, EC 6.3.4.5
  L-citrulline + L-aspartate + ATP = 2-(N(omega)-L-arginino)succinate + AMP + diphosphate + H(+) [RHEA:10932]
  Location: Cytoplasm
  Evidence for the pathway: by sequence model
Step 3 of 3: Argininosuccinate lyase, gene argH (SeAg_B4364), UniProt B5F0U9, EC 4.3.2.1
  2-(N(omega)-L-arginino)succinate = fumarate + L-arginine [RHEA:24020]
  Location: Cytoplasm
  Evidence for the pathway: by sequence model

Sub-pathway: N(2)-acetyl-L-ornithine from L-glutamate
Step 2 of 4: Acetylglutamate kinase, gene argB (SeAg_B4363), UniProt B5F0U8, EC 2.7.2.8
  N-acetyl-L-glutamate + ATP = N-acetyl-L-glutamyl 5-phosphate + ADP [RHEA:14629]
  Location: Cytoplasm
  Evidence for the pathway: by sequence model

Pathway: L-arginine biosynthesis (amino-acid biosynthesis) in Salmonella agona (strain SL483).
